CKMT2 (Homo sapiens): relations recorded in Comparative Toxicogenomics Database
Gene-to-gene relations here were derived automatically, often by joining two papers through a shared chemical. They need not mean that one gene acts on the other.

CKMT2 has its expression controlled by INS [PMID 28628672].
CKMT2 is affected by 2,3,7,8-tetrachlorodibenzodioxine [PMID 21296121]; 3-isobutyl-1-methyl-7H-xanthine [PMID 28628672]; 8-Br-cAMP [PMID 22079614]; CGP 52608 [PMID 28238834]; Nicotine [PMID 16949557]; Resveratrol [PMID 23557933]; arsenite(3-) [PMID 23974009]; benzo[a]pyrene [PMID 22316170]; bisphenol A [PMID 27685785, 28628672, 31601247, 34186270]; bisphenol F [PMID 28628672, 34186270]; cadmium atom [PMID 35301059]; cyclosporin A [PMID 25562108]; dexamethasone [PMID 28628672]; doxorubicin [PMID 29385562, 29803840]; fonofos [PMID 22847954]; fulvestrant [PMID 31601247]; indometacin [PMID 28628672]; ivermectin [PMID 32959892]; nickel atom [PMID 24768652, 25583101]; paracetamol [PMID 25704631]; parathion [PMID 22847954]; sunitinib [PMID 31533062]; terbufos [PMID 22847954]; valproic acid [PMID 37505509].
CKMT2 is in a complex with RORA.